Regulon: BioR regulon
Species: Agrobacterium tumefaciens str. C58 (Cereon)
Database: RegPrecise 3
Biological process: Biotin biosynthesis
Regulator family: GntR/Others
Regulator locus tag: Atu0791
Regulog: BioR - Rhizobiales
Regulator type: Transcription factor
Regulation mode: repressor
Size: 5 genes in 1 operons
Method: comparative genomics reconstruction; positions are relative to the first gene's start codon

Regulated operons:
Operon bioB-bioF-bioD-bioA-bioZ
  Sites: TTATCGATGA at -105 (score 4.1); TTATCTATAA at 85 (score 4.8)
  bioB (Atu3997): Biotin synthase (EC 2.8.1.6)
  bioF (Atu3998): 8-amino-7-oxononanoate synthase (EC 2.3.1.47)
  bioD (Atu3999): Dethiobiotin synthetase (EC 6.3.3.3)
  bioA (Atu4000): Adenosylmethionine-8-amino-7-oxononanoate aminotransferase (EC 2.6.1.62)
  bioZ (Atu4001): Biotin synthesis protein bioZ
